Organism: Brucella abortus biovar 1 (strain 9-941)

Sub-pathway: D-glyceraldehyde 3-phosphate and glycerone phosphate from D-glucose
Step 2 of 4: Glucose-6-phosphate isomerase, gene pgi (BruAb1_0311), UniProt Q57F73, EC 5.3.1.9
  alpha-D-glucose 6-phosphate = beta-D-fructose 6-phosphate [RHEA:11816]
  Location: Cytoplasm
  Function: Catalyzes the reversible isomerization of glucose-6-phosphate to fructose-6-phosphate.
  Evidence for the pathway: by sequence model

Sub-pathway: D-glyceraldehyde 3-phosphate from glycerone phosphate
Step 1 of 1: Triosephosphate isomerase, gene tpiA (BruAb1_1144), UniProt Q57D01, EC 5.3.1.1
  D-glyceraldehyde 3-phosphate = dihydroxyacetone phosphate [RHEA:18585]
  Location: Cytoplasm
  Function: Involved in the gluconeogenesis. Catalyzes stereospecifically the conversion of dihydroxyacetone phosphate (DHAP) to D-glyceraldehyde-3-phosphate (G3P).
  Evidence for the pathway: by sequence model

Sub-pathway: pyruvate from D-glyceraldehyde 3-phosphate
Step 2 of 5: Phosphoglycerate kinase, gene pgk (BruAb1_1714), UniProt Q9L560, EC 2.7.2.3
  (2R)-3-phosphoglycerate + ATP = (2R)-3-phospho-glyceroyl phosphate + ADP [RHEA:14801]
  Location: Cytoplasm
  Evidence for the pathway: by sequence model
Step 3 of 5: 2,3-bisphosphoglycerate-dependent phosphoglycerate mutase, gene gpmA (BruAb2_0992), UniProt Q576R3, EC 5.4.2.11
  (2R)-2-phosphoglycerate = (2R)-3-phosphoglycerate [RHEA:15901]
  Evidence for the pathway: by sequence model
Step 4 of 5: Enolase, gene eno (BruAb1_1138), UniProt Q57D07, EC 4.2.1.11
  (2R)-2-phosphoglycerate = phosphoenolpyruvate + H2O [RHEA:10164]
  Cofactors: Mg(2+)
  Location: Cytoplasm. Secreted. Cell surface
  Function: Catalyzes the reversible conversion of 2-phosphoglycerate (2-PG) into phosphoenolpyruvate (PEP). It is essential for the degradation of carbohydrates via glycolysis.
  Evidence for the pathway: by sequence model

Pathway: glycolysis (carbohydrate degradation) in Brucella abortus biovar 1 (strain 9-941).
